EC 1.14.13.131: dissimilatory dimethyl-sulfide monooxygenase

Reaction catalysed:
- dimethyl sulfide + NADH + O2 + H(+) = methanethiol + formaldehyde + NAD(+) + H2O
Other names: dimethyl sulfide C-monooxygenase; dimethylsulfide monooxygenase; dimethyl sulfide monooxygenase
Comments:
- The enzyme participates exclusively in sulfur dissimilation.
- It has lower activity with diethyl sulfide and other short-chain alkyl methyl sulfides.
- Its activity is stimulated by combined addition of FMN, and, after depletion of cations, of Mg(2+) and Fe(2+).
- The enzymes from bacteria of the Hyphomicrobium genus are a two component system that includes an FMN-dependent reductase subunit and a monooxygenase subunit.
Class: Oxidoreductases (EC 1.-.-.-) > Acting on paired donors, with incorporation or reduction of molecular oxygen. The oxygen incorporated need not be derived from O2 (EC 1.14.-.-) > With NADH or NADPH as one donor, and incorporation of one atom of oxygen (EC 1.14.13.-)
Rhea reactions: dimethyl sulfide + NADH + O2 + H(+) = methanethiol + formaldehyde + NAD(+) + H2O (RHEA:31355)
Cofactors recorded on its proteins: FMN (1)

Swiss-Prot proteins (1 in 1 organisms):
- Hyphomicrobium sulfonivorans: dmoA (E9JFX9)
